MNXR117628: reaction in the MetaNetX namespace

Reaction: a metarhodopsin II = hnu + a rhodopsin
Not balanced or not checked.
Compounds:
- a metarhodopsin II (MNXM12240; metacycM:Metarhodopsins-II), C26H38N2O2*2, charge 0, SMILES [*]N[C@@H](CCCC/N=C/C=C(C)/C=C/C=C(C)/C=C/C1=C(C)CCCC1(C)C)C(=O)O[*]
- hnu (MNXM517; chebi:30212)
- a rhodopsin (MNXM734353; metacycM:Rhodopsins), C26H38N2O2*2, charge 0, SMILES [*]N[C@@H](CCCC/N=C/C=C(C)/C=C\C=C(C)\C=C\C1=C(C)CCCC1(C)C)C(=O)O[*]

The same reaction in each source database:
- MetaCyc RXN-12552: a rhodopsin + hν => a metarhodopsin II
